6-chlorobenzene-1,2,4-triol:oxygen 7S,8S-oxidoreductase
KEGG reaction R05153

Equation
6-Chlorobenzene-1,2,4-triol + Oxygen <=> 2-Chloromaleylacetate

Compounds
Oxygen (C00007, O2)
6-Chlorobenzene-1,2,4-triol (C06328, C6H5ClO3)
2-Chloromaleylacetate (C06329, C6H5ClO5)

Substrate-product pairs
6-Chlorobenzene-1,2,4-triol / 2-Chloromaleylacetate (RC02671)
